MNXR166108: lysine--tRNA ligase

Reaction: L-lysyl-tRNA(Lys) + diphosphate + AMP = tRNA(Lys) + L-lysine + ATP
Not balanced or not checked.
EC numbers: 6.1.1.6 (lysine--tRNA ligase)

The same reaction in each source database:
- Rhea 20792: tRNA(Lys) + L-lysine + ATP = L-lysyl-tRNA(Lys) + AMP + diphosphate
